Relations of Homo sapiens NEU2 in Comparative Toxicogenomics Database, through Pathway Commons
This database curates links between chemicals and genes. Its gene-to-gene pairs are inferred by rule, often only because both genes are linked to the same chemical, so the cited papers may not show a direct effect.

NEU2 is affected by CGP 52608 [PMID 28238834]; Lactic Acid [PMID 30851411]; valproic acid [PMID 29154799].
NEU2 is in a complex with RORA.